# Viral carcinogenesis
KEGG reference pathway map05203
Class: Human Diseases > Cancer: overview

There is a strong association between viruses and the development of human malignancies. We now know that at least six human viruses, Epstein-Barr virus (EBV), hepatitis B virus (HBV), hepatitis C virus (HCV), human papilloma virus (HPV), human T-cell lymphotropic virus (HTLV-1) and Kaposi's associated sarcoma virus (KSHV) contribute to 10-15% of the cancers worldwide. Via expression of many potent oncoproteins, these tumor viruses promote an aberrant cell-proliferation via modulating cellular cell-signaling pathways and escape from cellular defense system such as blocking apoptosis. Human tumor virus oncoproteins can also disrupt pathways that are necessary for the maintenance of the integrity of host cellular genome. Viruses that encode such activities can contribute to initiation as well as progression of human cancers.

Interactions and regulation:
- Key: -> activation, -| inhibition, => induced expression, =| repressed expression, --- binding, -+- dissociation, ..> indirect effect, -/- lost interaction, ... state change.
- X -> SRC; CREB1 group (CREB1, ATF2, ATF4, CREB3, CREB5, ATF6B)
- X -> HRAS/KRAS/NRAS; ERK (indirect effect)
- Core -> TNFRSF3; RELA group (RELA, REL, NFKB2, NFKB1)
- EBNA1 -| USP7; TP53
- Alphapapillomavirus protein E5 -| ATPeV0D
- tax -> PCAF; EP300; TBP; TFIIA1/TFIIA2; CREB1 group; SRF
- vIRF1 -| EP300; IRF3; TP53
- vIRF2 -| IRF3
- vIRF3 -| TP53; IRF7
- vIRF4 -| TP53
- X -> DDB1; YWHAB_Q_Z/YWHAE/YWHAG_H
- X -> JAK1
- X -> STAT3/STAT5A/STAT5B (indirect effect)
- Core -| SP100
- Core -| HNRNPK; CDKN1A
- EBNALP --- MDM2; the complex of RBPSUH + SNW1
- MDM2 -| TP53
- EBNA2 --- RBPSUH; TFIIH1 group (TFIIH1, TFIIH2, TFIIH3, TFIIH4); the complex of TFIIE1/TFIIE2 + SND1; EP300; TFIIB
- Alphapapillomavirus protein E6 -> EP300
- Alphapapillomavirus protein E6 -| UBE3A
- EP300 -| TP53
- Alphapapillomavirus protein E6 -| DLG1; SCRIB; BAK; IRF3
- Alphapapillomavirus protein E6 --- PXN
- tax -> IKBKG; NFKBIA; RELA group
- vIL6 -> IL6ST
- K6 -> CCR5; CCR8
- K4 -> CCR8; CCR3
- KIE2 -| IRF7
- KIE1 -| IRF7; TP53
- X -> HPN
- X -| CASP3 (indirect effect)
- Core -> DDX3X; YWHAE; EIF2AK2
- EBNA3 -| RBPSUH
- EBNA4 -| RBPSUH
- tax -> RASA2; CDC42; RAC1; RHOA; GSN; ACTN1_4
- K4.1 -> CCR4
- K12 -> MAPKAPK2
- vFLIP -> IKBKG
- vFLIP -| CASP3/CASP8
- vIAP -| CASP3/CASP8
- X -> PIK3CA_B_D/PIK3R1_2_3; RELA group
- NS5A -> PIK3CA_B_D/PIK3R1_2_3
- NS5A -| TP53; BAX; EIF2AK2; GRB2
- NS3 -| PKA; the complex of H2B + H4; TP53
- EBNA6 -> the complex of CCND1/CCND2/CCND3 + CDK6; the complex of CCNA + CDK2; SKP2
- EBNA6 -| RBPSUH; TP53
- EBNA6 --- MRPS18B
- Alphapapillomavirus protein E7 -> PSMC1; the complex of CCNE + CDK2; the complex of CCNA + CDK2
- Alphapapillomavirus protein E7 -| RB1; RBL1; RBL2; CDKN1A; CDKN1B
- PSMC1 -| RB1
- tax -> PIK3CA_B_D/PIK3R1_2_3
- vLANA -| TP53; RB1
- vBCL2 -| BAX; BAD; PMAIP1
- vCyclin --- CDK6
- X -> the complex of CDK2 + CCNE
- X -| TP53
- LMP1 -> TRADD; TRAF1 group (TRAF1, TRAF2, TRAF3, TRAF5); JAK3
- Alphapapillomavirus protein E7 -> UBR4; TBP; JUN; PK
- Alphapapillomavirus protein E7 -| IRF9
- Alphapapillomavirus protein E7 --- the complex of CHD4 + HDAC1_2 group (HDAC1_2, HDAC3, HDAC4_5, HDAC6, HDAC7, HDAC8, HDAC9, HDAC10, HDAC11); DNAJA3
- tax -> the complex of CDK4/CDK6 + CCND1/CCND2/CCND3; RANBP1
- tax -| CDKN2A/CDKN2B; RB1; DLG1; CHEK1; CDC20; MAD1; VAC14
- vGPCR -> PIK3CA_B_D/PIK3R1_2_3
- K1 -> PIK3CA_B_D/PIK3R1_2_3
- ORF4 -| C3
- MIR1 -| MHC1
- MIR2 -| MHC1
- X -> EGR2/EGR3; VDAC3
- NS5A -| TRADD; TBP
- NS5A --- CDK1
- LMP2A -| LYN; SYK
- tax -| TP53 (indirect effect)
- tax -| POLB
- K15 -> TRAF1 group
- K6 -> CCR8 (indirect effect)

Orthologs on the map:
- pyruvate kinase (PK, pyk, K00873) [EC 2.7.1.40]: human PKM; budding yeast CDC19, PYK2; E. coli pykF, pykA
- phosphatidylinositol-4,5-bisphosphate 3-kinase catalytic subunit alpha/beta/delta (PIK3CA_B_D, K00922) [EC 2.7.1.153]: human PIK3CA, PIK3CB, PIK3CD, PIK3CG
- cyclin-dependent kinase 1 (CDK1, CDC2, K02087) [EC 2.7.11.22, 2.7.11.23]: human CDK1
- cyclin-dependent kinase 4 (CDK4, K02089) [EC 2.7.11.22]: human CDK4
- cyclin-dependent kinase 6 (CDK6, K02091) [EC 2.7.11.22]: human CDK6
- V-type H+-transporting ATPase subunit d (ATPeV0D, ATP6D, K02146): human ATP6V0D2, ATP6V0D1; budding yeast VMA6
- Bcl-2-antagonist of cell death (BAD, K02158): human BAD
- apoptosis regulator BAX (BAX, K02159): human BAX
- caspase 3 (CASP3, K02187) [EC 3.4.22.56]: human CASP3
- cyclin-dependent kinase 2 (CDK2, K02206) [EC 2.7.11.22]: human CDK2
- serine/threonine-protein kinase CHEK1 (CHEK1, K02216) [EC 2.7.11.1]: human CHEK1; budding yeast CHK1
- DNA polymerase beta (POLB, K02330) [EC 2.7.7.7, 4.2.99.-]: human POLB
- nuclear factor NF-kappa-B p105 subunit (NFKB1, K02580): human NFKB1
- phosphoinositide-3-kinase regulatory subunit alpha/beta/delta (PIK3R1_2_3, K02649): human P3R3URF-PIK3R3, PIK3R5, PIK3R1, PIK3R2, PIK3R3
- GTPase HRas (HRAS, K02833): human HRAS
- 26S proteasome regulatory subunit T2 (PSMC1, RPT2, K03062): human PSMC1; budding yeast RPT2
- transcription initiation factor TFIID TATA-box-binding protein (TBP, tbp, K03120): human TBPL2, TBP, TBPL1; budding yeast SPT15
- transcription initiation factor TFIIA large subunit (TFIIA1, GTF2A1, K03122): human GTF2A1L, GTF2A1; budding yeast TOA1
- transcription initiation factor TFIIA small subunit (TFIIA2, GTF2A2, K03123): human GTF2A2; budding yeast TOA2
- transcription initiation factor TFIIB (TFIIB, GTF2B, K03124): human GTF2B; budding yeast SUA7
- transcription initiation factor TFIIE subunit alpha (TFIIE1, GTF2E1, K03136): human GTF2E1; budding yeast TFA1
- transcription initiation factor TFIIE subunit beta (TFIIE2, GTF2E2, K03137): human GTF2E2; budding yeast TFA2
- transcription initiation factor TFIIH subunit 1 (TFIIH1, GTF2H1, K03141): human GTF2H1; budding yeast TFB1
- transcription initiation factor TFIIH subunit 2 (TFIIH2, GTF2H2, K03142): human GTF2H2, GTF2H2C, GTF2H2C_2; budding yeast SSL1
- transcription initiation factor TFIIH subunit 3 (TFIIH3, GTF2H3, K03143): human GTF2H3; budding yeast TFB4
- transcription initiation factor TFIIH subunit 4 (TFIIH4, GTF2H4, K03144): human GTF2H4; budding yeast TFB2
- lymphotoxin beta receptor TNFR superfamily member 3 (TNFRSF3, LTBR, K03159): human LTBR
- tumor necrosis factor receptor type 1-associated DEATH domain protein (TRADD, K03171): human TRADD
- TNF receptor-associated factor 1 (TRAF1, K03172): human TRAF1
- TNF receptor-associated factor 2 (TRAF2, K03173) [EC 2.3.2.27]: human TRAF2
- TNF receptor-associated factor 3 (TRAF3, K03174): human TRAF3
- cell division cycle 20, cofactor of APC complex (CDC20, K03363): human CDC20; budding yeast CDC20
- F-box and leucine-rich repeat protein 1 (S-phase kinase-associated protein 2) (SKP2, FBXL1, K03875): human SKP2
- complement component 3 (C3, K03990): human C3
- C-C chemokine receptor type 3 (CCR3, CD193, K04178): human CCR3
- C-C chemokine receptor type 4 (CCR4, CD194, K04179): human CCR4
- C-C chemokine receptor type 5 (CCR5, CD195, K04180): human CCR5
- C-C chemokine receptor type 8 (CCR8, CDw198, K04183): human CCR8
- protein kinase A (PKA, K04345) [EC 2.7.11.11]: human PRKACA, PRKACB, PRKACG, PRKX; budding yeast TPK1, TPK3, TPK2
- growth factor receptor-bound protein 2 (GRB2, K04364): human GRB2
- mitogen-activated protein kinase 1/3 (ERK, MAPK1_3, K04371) [EC 2.7.11.24]: human MAPK1, MAPK3; budding yeast FUS3, KSS1
- cyclic AMP-dependent transcription factor ATF-4 (ATF4, CREB2, K04374): human ATF4
- serum response factor (SRF, K04378): human SRF
- Ras-related C3 botulinum toxin substrate 1 (RAC1, K04392): human RAC1
- cell division control protein 42 (CDC42, K04393): human CDC42; budding yeast CDC42
- caspase 8 (CASP8, K04398) [EC 3.4.22.61]: human CASP8
- mitogen-activated protein kinase-activated protein kinase 2 (MAPKAPK2, K04443) [EC 2.7.11.1]: human MAPKAPK2
- transcription factor AP-1 (JUN, K04448): human JUN
- cyclic AMP-dependent transcription factor ATF-2 (ATF2, CREBP1, K04450): human ATF2
- tumor protein p53 (TP53, P53, K04451): human TP53
- nuclear factor of kappa light polypeptide gene enhancer in B-cells 2 (NFKB2, K04469): human NFKB2
- E1A/CREB-binding protein (EP300, CREBBP, K04498) [EC 2.3.1.48]: human CREBBP, EP300
- G1/S-specific cyclin-D1 (CCND1, K04503): human CCND1
- Ras homolog gene family, member A (RHOA, K04513): human RHOA; budding yeast RHO1
- retinoblastoma-like protein 1 (RBL1, K04681): human RBL1
- cyclin-dependent kinase inhibitor 2B (CDKN2B, P15, K04685): human CDKN2B
- signal transducer and activator of transcription 3 (STAT3, K04692): human STAT3
- interferon regulatory factor 9 (IRF9, ISGF3G, K04693): human IRF9
- NF-kappa-B inhibitor alpha (NFKBIA, K04734): human NFKBIA
- transcription factor p65 (RELA, K04735): human RELA
- interleukin 6 signal transducer (IL6ST, GP130, K05060): human IL6ST
- interferon regulatory factor 3 (IRF3, K05411): human IRF3
- actinin alpha 1/4 (ACTN1_4, K05699): human ACTN4, ACTN1, ACTN2, ACTN3
- tyrosine-protein kinase Src (SRC, K05704) [EC 2.7.10.2]: human SRC
- paxillin (PXN, K05760): human PXN
- gelsolin (GSN, K05768): human GSN, SCIN
- tyrosine-protein kinase Lyn (LYN, K05854) [EC 2.7.10.2]: human LYN
- spleen tyrosine kinase (SYK, K05855) [EC 2.7.10.2]: human SYK
- cyclic AMP-responsive element-binding protein 1 (CREB1, K05870): human CREB1
- recombining binding protein suppressor of hairless (RBPSUH, RBPJK, K06053): human RBPJL, RBPJ
- histone acetyltransferase (PCAF, KAT2, K06062) [EC 2.3.1.48]: human KAT2A, KAT2B; budding yeast GCN5
- SNW domain-containing protein 1 (SNW1, SKIIP, K06063): human SNW1; budding yeast PRP45
- histone deacetylase 1/2 (HDAC1_2, K06067) [EC 3.5.1.98]: human HDAC1, HDAC2; budding yeast RPD3
- retinoblastoma-associated protein (RB1, K06618): human RB1
- cyclin-dependent kinase inhibitor 2A (CDKN2A, P16, K06621): human CDKN2A
- cyclin-dependent kinase inhibitor 1B (CDKN1B, P27, K06624): human CDKN1B
- cyclin-dependent kinase inhibitor 1A (CDKN1A, P21, K06625): human CDKN1A
- G1/S-specific cyclin-E1 (CCNE, K06626): human CCNE1, CCNE2
- cyclin-A (CCNA, K06627): human CCNA2, CCNA1
- 14-3-3 protein epsilon (YWHAE, K06630): human YWHAE; budding yeast BMH2, BMH1
- E3 ubiquitin-protein ligase Mdm2 (MDM2, K06643) [EC 2.3.2.27]: human MDM2
- mitotic spindle assembly checkpoint protein MAD1 (MAD1, K06679): human MAD1L1; budding yeast MAD1
- MHC class I antigen (MHC1, K06751): human HLA-A, HLA-B, HLA-C, HLA-E, HLA-F, HLA-G
- inhibitor of nuclear factor kappa-B kinase subunit gamma (IKBKG, IKKG, K07210): human IKBKG
- GTPase KRas (KRAS, KRAS2, K07827): human KRAS; budding yeast RAS2, RAS1
- GTPase NRas (NRAS, K07828): human NRAS
- Ras GTPase-activating protein 2 (RASA2, GAP1M, K08053): human RASA2
- hepsin (HPN, K08665) [EC 3.4.21.106]: human HPN
- cyclic AMP-responsive element-binding protein 5 (CREB5, CREBPA, K09047): human CREB5
- cyclic AMP-responsive element-binding protein 3 (CREB3, K09048): human CREB3, CREB3L4, CREB3L2, CREB3L3, CREB3L1
- cyclic AMP-dependent transcription factor ATF-6 beta (ATF6B, CREBL1, K09049): human ATF6B
- c-Rel proto-oncogene protein (REL, K09254): human REL
- interferon regulatory factor 7 (IRF7, K09447): human IRF7
- DnaJ homolog subfamily A member 3 (DNAJA3, K09504): human DNAJA3
- TNF receptor-associated factor 5 (TRAF5, K09849): human TRAF5
- phorbol-12-myristate-13-acetate-induced protein 1 (PMAIP1, NOXA, K10131): human PMAIP1
- G1/S-specific cyclin-D2 (CCND2, K10151): human CCND2
- G1/S-specific cyclin-D3 (CCND3, K10152): human CCND3
- ubiquitin-protein ligase E3 A (UBE3A, K10587) [EC 2.3.2.26]: human UBE3A
- DNA damage-binding protein 1 (DDB1, K10610): human DDB1
- E3 ubiquitin-protein ligase UBR4 (UBR4, ZUBR1, K10691) [EC 2.3.2.27]: human UBR4
- Janus kinase 1 (JAK1, K11217) [EC 2.7.10.2]: human JAK1
- Janus kinase 3 (JAK3, K11218) [EC 2.7.10.2]: human JAK3
- signal transducer and activator of transcription 5A (STAT5A, K11223): human STAT5A
- signal transducer and activator of transcription 5B (STAT5B, K11224): human STAT5B
- histone H2B (H2B, K11252): human 102724334, H2BK1, H2BC26, H2BW1, H2BC1, H2BW2, H2BC5, H2BC3, H2BC18, H2BC12L, H2BC8, H2BC13, H2BC15, H2BC14, H2BC7, H2BC6, H2BC9, H2BC10, H2BC4, H2BC17, H2BC21, H2BC12, H2BC11; budding yeast HTB2, HTB1
- histone H4 (H4, K11254): human H4C16, H4C15, H4C9, H4C1, H4C4, H4C6, H4C12, H4C11, H4C3, H4C8, H4C2, H4C5, H4C13, H4C7, H4C14; budding yeast HHF1, HHF2
- histone deacetylase 3 (HDAC3, K11404) [EC 3.5.1.98]: human HDAC3
- histone deacetylase 8 (HDAC8, K11405) [EC 3.5.1.98]: human HDAC8
- histone deacetylase 4/5 (HDAC4_5, K11406) [EC 3.5.1.98]: human HDAC5, HDAC4
- histone deacetylase 6 (HDAC6, K11407) [EC 3.5.1.98]: human HDAC6; budding yeast HDA1
- histone deacetylase 7 (HDAC7, K11408) [EC 3.5.1.98]: human HDAC7
- histone deacetylase 9 (HDAC9, K11409) [EC 3.5.1.98]: human HDAC9
- histone deacetylase 11 (HDAC11, K11418) [EC 3.5.1.98]: human HDAC11
- ATP-dependent RNA helicase DDX3X (DDX3X, bel, K11594) [EC 5.6.2.7]: human DDX3X; budding yeast DED1, DBP1
- chromodomain-helicase-DNA-binding protein 4 (CHD4, MI2B, K11643) [EC 5.6.2.-]: human CHD4
- ubiquitin carboxyl-terminal hydrolase 7 (USP7, UBP15, K11838) [EC 3.4.19.12]: human USP7; budding yeast UBP15
- disks large protein 1 (DLG1, K12076): human DLG1
- early growth response protein 2 (EGR2, K12496): human EGR2
- early growth response protein 3 (EGR3, K12497): human EGR3
- heterogeneous nuclear ribonucleoprotein K (HNRNPK, K12886): human HNRNPK
- Bcl-2 homologous antagonist/killer (BAK, BAK1, K14021): human BAK1
- voltage-dependent anion channel protein 3 (VDAC3, K15041): human VDAC3
- vacuole morphology and inheritance protein 14 (VAC14, TAX1BP2, K15305): human VAC14; budding yeast VAC14
- Ran-binding protein 1 (RANBP1, K15306): human RANBP1; budding yeast YRB1
- nuclear body protein Sp100 (SP100, K15413): human SP100
- staphylococcal nuclease domain-containing protein 1 (SND1, K15979): human SND1
- small subunit ribosomal protein S18b, mitochondrial (MRPS18B, MRPS18-2, K16174): human MRPS18B
- protein scribble (SCRIB, K16175): human SCRIB
- eukaryotic translation initiation factor 2-alpha kinase 2 (EIF2AK2, K16195) [EC 2.7.11.1]: human EIF2AK2
- 14-3-3 protein beta/theta/zeta (YWHAB_Q_Z, K16197): human YWHAQ, YWHAB, YWHAZ
- 14-3-3 protein gamma/eta (YWHAG_H, K16198): human YWHAG, YWHAH
- retinoblastoma-like protein 2 (RBL2, K16332): human RBL2
- histone deacetylase 10 (HDAC10, K18671) [EC 3.5.1.98]: human HDAC10
- Lymphocryptovirus nuclear antigen leader protein (EBNALP, K19456)
- Lymphocryptovirus nuclear antigen 2 (EBNA2, K19457)
- Lymphocryptovirus nuclear antigen 6 (EBNA6, EBNA3C, K19458)
- Lymphocryptovirus latent membrane protein 1 (LMP1, K19459)
- Lymphocryptovirus latent membrane protein 2A (LMP2A, K19460)
- Lymphocryptovirus nuclear antigen 1 (EBNA1, BKRF1, K19461)
- KSHV complement control protein (ORF4, K21649)
- KSHV transcription activator ORF50 (KIE1, ORF50, K21650)
- KSHV signal transducing membrane protein (K15, K21651)
- KSHV interferon regulatory factor-like protein 3 (vIRF3, K21652)
- KSHV interferon regulatory factor-like protein 1 (vIRF1, K9, K21653)
- KSHV interferon regulatory factor-like protein 2 (vIRF2, K11, K21654)
- KSHV protein K12 (K12, K21656)
- KSHV macrophage inflammatory protein 2 (K4, K21657)
- KSHV protein vCCL3 (K4.1, K21658)
- KSHV protein K6 (K6, K21659)
- KSHV apoptosis regulator BCL2 homolog (vBCL2, ORF16, K21660)
- KSHV inhibitor of apoptosis protein (vIAP, K7, K21661)
- KSHV FLICE inhibitory protein (vFLIP, K13, K21662)
- KSHV cyclin homolog (vCyclin, ORF72, K21663)
- KSHV latency-associated nuclear antigen (vLANA, ORF73, K21664)
- KSHV E3 ubiquitin-protein ligase MIR1 (MIR1, K3, K21665) [EC 2.3.2.36]
- KSHV E3 ubiquitin-protein ligase MIR2 (MIR2, K5, K21666) [EC 2.3.2.36]
- KSHV G-protein coupled receptor (vGPCR, K21667)
- KSHV protein K1 (K1, K21669)
- KSHV interleukin 6 (vIL6, K2, K21670)
- Alphapapillomavirus protein E6 (K21807)
- Alphapapillomavirus protein E7 (K21809)
- Alphapapillomavirus protein E5 (K21812)
- Orthohepadnavirus protein X (X, K21854)
- Lymphocryptovirus nuclear antigen 3 (EBNA3, EBNA3A, K21855)
- Lymphocryptovirus nuclear antigen 4 (EBNA4, EBNA3B, K21856)
- Deltaretrovirus protein Tax-1 (tax, K21857)
- KSHV interferon regulatory factor-like protein 4 (vIRF4, K10, K21858)
- KSHV transcription activator ORF45 (KIE2, ORF45, K21859)
- KSHV OX-2 membrane glycoprotein (K14, K21860)
- KSHV protein ORF35 (ORF35, K21861)
- Hepatitis C virus core protein (Core, K22271)
- Hepatitis C virus serine protease / helicase NS3 (NS3, K22273) [EC 3.4.21.98, 3.6.1.15, 5.6.2.6]
- Hepatitis C virus non-structural protein 5A (NS5A, K22275)

Related pathways:
- Basal transcription factors (map03022)
- PPAR signaling pathway (map03320)
- MAPK signaling pathway (map04010)
- Chemokine signaling pathway (map04062)
- NF-kappa B signaling pathway (map04064)
- Cell cycle (map04110)
- p53 signaling pathway (map04115)
- Lysosome (map04142)
- PI3K-Akt signaling pathway (map04151)
- Apoptosis (map04210)
- JAK-STAT signaling pathway (map04630)
- B cell receptor signaling pathway (map04662)
- Regulation of actin cytoskeleton (map04810)
- Hepatitis C (map05160)
- Hepatitis B (map05161)
- Human papillomavirus infection (map05165)
- Human T-cell leukemia virus 1 infection (map05166)
- Kaposi sarcoma-associated herpesvirus infection (map05167)
- Epstein-Barr virus infection (map05169)

References:
- McLaughlin-Drubin ME and Munger K. Viruses associated with human cancer. Biochim Biophys Acta 1782:127-50 (2008) doi:10.1016/j.bbadis.2007.12.005
- Moore PS and Chang Y. Why do viruses cause cancer? Highlights of the first century of human tumour virology. Nat Rev Cancer 10:878-89 (2010) doi:10.1038/nrc2961
- Kalland KH et al. Tumour virology--history, status and future challenges. APMIS 117:382-99 (2009) doi:10.1111/j.1600-0463.2009.02452.x
- Boccardo E and Villa LL. Viral origins of human cancer. Curr Med Chem 14:2526-39 (2007) doi:10.2174/092986707782023316
- Saha A et al. Tumor viruses and cancer biology: Modulating signaling pathways for therapeutic intervention. Cancer Biol Ther 10:961-78 (2010) doi:10.4161/cbt.10.10.13923
- Zheng ZM. Viral oncogenes, noncoding RNAs, and RNA splicing in human tumor viruses. Int J Biol Sci 6:730-55 (2010) doi:10.7150/ijbs.6.730
- Martin D and Gutkind JS. Human tumor-associated viruses and new insights into the molecular mechanisms of cancer. Oncogene 27 Suppl 2:S31-42 (2008) doi:10.1038/onc.2009.351
- Zhang X et al. Effects of hepatitis B virus X protein on the development of liver cancer. J Lab Clin Med 147:58-66 (2006) doi:10.1016/j.lab.2005.10.003
- Panteva M et al. Hepatitis viruses and the MAPK pathway: is this a survival strategy? Virus Res 92:131-40 (2003) doi:10.1016/S0168-1702(02)00356-8
- Ng SA and Lee C. Hepatitis B virus X gene and hepatocarcinogenesis. J Gastroenterol 46:974-90 (2011) doi:10.1007/s00535-011-0415-9
- Nishida N and Goel A. Genetic and epigenetic signatures in human hepatocellular carcinoma: a systematic review. Curr Genomics 12:130-7 (2011) doi:10.2174/138920211795564359
- Benhenda S et al. Hepatitis B virus X protein molecular functions and its role in virus life cycle and pathogenesis. Adv Cancer Res 103:75-109 (2009) doi:10.1016/S0065-230X(09)03004-8
- Tan A et al. Viral hepatocarcinogenesis: from infection to cancer. Liver Int 28:175-88 (2008) doi:10.1111/j.1478-3231.2007.01652.x
- Klein NP and Schneider RJ. Activation of Src family kinases by hepatitis B virus HBx protein and coupled signaling to Ras. Mol Cell Biol 17:6427-36 (1997) PMID:9343405
- Ding Q et al. Erk associates with and primes GSK-3beta for its inactivation resulting in upregulation of beta-catenin. Mol Cell 19:159-70 (2005) doi:10.1016/j.molcel.2005.06.009
- Benhenda S et al. Liver cell transformation in chronic HBV infection. Viruses 1:630-46 (2009) doi:10.3390/v1030630
- Diao J et al. X protein of hepatitis B virus inhibits Fas-mediated apoptosis and is associated with up-regulation of the SAPK/JNK pathway. J Biol Chem 276:8328-40 (2001) doi:10.1074/jbc.M006026200
- Arbuthnot P et al. Putative role of hepatitis B virus X protein in hepatocarcinogenesis: effects on apoptosis, DNA repair, mitogen-activated protein kinase and JAK/STAT pathways. J Gastroenterol Hepatol 15:357-68 (2000) doi:10.1046/j.1440-1746.2000.02069.x
- Gottlob K et al. The hepatitis B virus HBx protein inhibits caspase 3 activity. J Biol Chem 273:33347-53 (1998) PMID:9837909
- Zhang JL et al. Human hepatitis B virus X protein promotes cell proliferation and inhibits cell apoptosis through interacting with a serine protease Hepsin. Arch Virol 150:721-41 (2005) doi:10.1007/s00705-004-0446-0
- Cooray S. The pivotal role of phosphatidylinositol 3-kinase-Akt signal transduction in virus survival. J Gen Virol 85:1065-76 (2004) doi:10.1099/vir.0.19771-0
- Mukherji A et al. HBx-dependent cell cycle deregulation involves interaction with cyclin E/A-cdk2 complex and destabilization of p27Kip1. Biochem J 401:247-56 (2007) doi:10.1042/BJ20061091
- Yoo YG and Lee MO. Hepatitis B virus X protein induces expression of Fas ligand gene through enhancing transcriptional activity of early growth response factor. J Biol Chem 279:36242-9 (2004) doi:10.1074/jbc.M401290200
- Waris G et al. Mitochondrially associated hepatitis B virus X protein constitutively activates transcription factors STAT-3 and NF-kappa B via oxidative stress. Mol Cell Biol 21:7721-30 (2001) doi:10.1128/MCB.21.22.7721-7730.2001
- Kasprzak A and Adamek A. Role of hepatitis C virus proteins (C, NS3, NS5A) in hepatic oncogenesis. Hepatol Res 38:1-26 (2008) doi:10.1111/j.1872-034X.2007.00261.x
- You LR et al. Hepatitis C virus core protein enhances NF-kappaB signal pathway triggering by lymphotoxin-beta receptor ligand and tumor necrosis factor alpha. J Virol 73:1672-81 (1999) PMID:9882379
- Sato Y et al. Hepatitis C virus core protein promotes proliferation of human hepatoma cells through enhancement of transforming growth factor alpha expression via activation of nuclear factor-kappaB. Gut 55:1801-8 (2006) doi:10.1136/gut.2005.070417
- Watashi K et al. Modulation of retinoid signaling by a cytoplasmic viral protein via sequestration of Sp110b, a potent transcriptional corepressor of retinoic acid receptor, from the nucleus. Mol Cell Biol 23:7498-509 (2003) doi:10.1128/MCB.23.21.7498-7509.2003
- Hsieh TY et al. Hepatitis C virus core protein interacts with heterogeneous nuclear ribonucleoprotein K. J Biol Chem 273:17651-9 (1998) PMID:9651361
- Wang F et al. Complex formation between hepatitis C virus core protein and p21Waf1/Cip1/Sdi1. Biochem Biophys Res Commun 273:479-84 (2000) doi:10.1006/bbrc.2000.2970
- You LR et al. Hepatitis C virus core protein interacts with cellular putative RNA helicase. J Virol 73:2841-53 (1999) doi:10.1128/JVI.73.4.2841-2853.1999
- Aoki H et al. Hepatitis C virus core protein interacts with 14-3-3 protein and activates the kinase Raf-1. J Virol 74:1736-41 (2000) doi:10.1128/JVI.74.4.1736-1741.2000
- Yan XB et al. Mapping of the interacting domains of hepatitis C virus core protein and the double-stranded RNA-activated protein kinase PKR. Virus Res 125:79-87 (2007) doi:10.1016/j.virusres.2006.12.010
- Borowski P et al. Nonstructural protein 3 of hepatitis C virus blocks the distribution of the free catalytic subunit of cyclic AMP-dependent protein kinase. J Virol 71:2838-43 (1997) PMID:9060639
- Borowski P et al. Identification and characterization of a histone binding site of the non-structural protein 3 of hepatitis C virus. J Clin Virol 13:61-9 (1999) doi:10.1016/S1386-6532(99)00007-4
- Lan KH et al. HCV NS5A interacts with p53 and inhibits p53-mediated apoptosis. Oncogene 21:4801-11 (2002) doi:10.1038/sj.onc.1205589
- Chung YL et al. Hepatitis C virus NS5A as a potential viral Bcl-2 homologue interacts with Bax and inhibits apoptosis in hepatocellular carcinoma. Int J Cancer 107:65-73 (2003) doi:10.1002/ijc.11303
- Gale M Jr et al. Antiapoptotic and oncogenic potentials of hepatitis C virus are linked to interferon resistance by viral repression of the PKR protein kinase. J Virol 73:6506-16 (1999) doi:10.1128/JVI.73.8.6506-6516.1999
- He Y et al. Subversion of cell signaling pathways by hepatitis C virus nonstructural 5A protein via interaction with Grb2 and P85 phosphatidylinositol 3-kinase. J Virol 76:9207-17 (2002) doi:10.1128/JVI.76.18.9207-9217.2002
- Street A et al. Hepatitis C virus NS5A-mediated activation of phosphoinositide 3-kinase results in stabilization of cellular beta-catenin and stimulation of beta-catenin-responsive transcription. J Virol 79:5006-16 (2005) doi:10.1128/JVI.79.8.5006-5016.2005
- Majumder M et al. Hepatitis C virus NS5A protein impairs TNF-mediated hepatic apoptosis, but not by an anti-FAS antibody, in transgenic mice. Virology 294:94-105 (2002) doi:10.1006/viro.2001.1309
- Arima N et al. Modulation of cell growth by the hepatitis C virus nonstructural protein NS5A. J Biol Chem 276:12675-84 (2001) doi:10.1074/jbc.M008329200
- He Y et al. HCV NS5A: A Multifunctional Regulator of Cellular Pathways and Virus Replication Hepatitis C Viruses: Genomes and Molecular Biology (2006)
- Qadri I et al. Hepatitis C virus NS5A protein binds TBP and p53, inhibiting their DNA binding and p53 interactions with TBP and ERCC3. Biochim Biophys Acta 1592:193-204 (2002) doi:10.1016/S0167-4889(02)00315-4
- Spender LC and Inman GJ. Inhibition of germinal centre apoptotic programmes by epstein-barr virus. Adv Hematol 2011:829525 (2011) doi:10.1155/2011/829525
- Klein G et al. Interaction of Epstein-Barr virus (EBV) with human B-lymphocytes. Biochem Biophys Res Commun 396:67-73 (2010) doi:10.1016/j.bbrc.2010.02.146
- Saha A and Robertson ES. Epstein-Barr virus-associated B-cell lymphomas: pathogenesis and clinical outcomes. Clin Cancer Res 17:3056-63 (2011) doi:10.1158/1078-0432.CCR-10-2578
- Young LS and Rickinson AB. Epstein-Barr virus: 40 years on. Nat Rev Cancer 4:757-68 (2004) doi:10.1038/nrc1452
- Holowaty MN et al. Protein interaction domains of the ubiquitin-specific protease, USP7/HAUSP. J Biol Chem 278:47753-61 (2003) doi:10.1074/jbc.M307200200
- Harada S et al. Epstein-Barr virus nuclear protein 2 has at least two N-terminal domains that mediate self-association. J Virol 75:2482-7 (2001) doi:10.1128/JVI.75.5.2482-2487.2001
- Peng CW et al. Four EBNA2 domains are important for EBNALP coactivation. J Virol 78:11439-42 (2004) doi:10.1128/JVI.78.20.11439-11442.2004
- Peng R et al. The Epstein-Barr virus EBNA-LP protein preferentially coactivates EBNA2-mediated stimulation of latent membrane proteins expressed from the viral divergent promoter. J Virol 79:4492-505 (2005) doi:10.1128/JVI.79.7.4492-4505.2005
- Saha A et al. EBNA3C attenuates the function of p53 through interaction with inhibitor of growth family proteins 4 and 5. J Virol 85:2079-88 (2011) doi:10.1128/JVI.02279-10
- Saha A et al. Epstein-Barr virus nuclear antigen 3C facilitates G1-S transition by stabilizing and enhancing the function of cyclin D1. PLoS Pathog 7:e1001275 (2011) doi:10.1371/journal.ppat.1001275
- Knight JS et al. A cyclin-binding motif within the amino-terminal homology domain of EBNA3C binds cyclin A and modulates cyclin A-dependent kinase activity in Epstein-Barr virus-infected cells. J Virol 78:12857-67 (2004) doi:10.1128/JVI.78.23.12857-12867.2004
- Knight JS and Robertson ES. Epstein-Barr virus nuclear antigen 3C regulates cyclin A/p27 complexes and enhances cyclin A-dependent kinase activity. J Virol 78:1981-91 (2004) doi:10.1128/JVI.78.4.1981-1991.2004
- Knight JS et al. Epstein-Barr virus latent antigen 3C can mediate the degradation of the retinoblastoma protein through an SCF cellular ubiquitin ligase. Proc Natl Acad Sci U S A 102:18562-6 (2005) doi:10.1073/pnas.0503886102
- Kashuba E et al. EBV-encoded EBNA-6 binds and targets MRS18-2 to the nucleus, resulting in the disruption of pRb-E2F1 complexes. Proc Natl Acad Sci U S A 105:5489-94 (2008) doi:10.1073/pnas.0801053105
- Young LS et al. The expression and function of Epstein-Barr virus encoded latent genes. Mol Pathol 53:238-47 (2000) doi:10.1136/mp.53.5.238
- Kuppers R. The biology of Hodgkin's lymphoma. Nat Rev Cancer 9:15-27 (2009) doi:10.1038/nrc2542
- Pattle SB and Farrell PJ. The role of Epstein-Barr virus in cancer. Expert Opin Biol Ther 6:1193-205 (2006) doi:10.1517/14712598.6.11.1193
- Thorley-Lawson DA. Epstein-Barr virus: exploiting the immune system. Nat Rev Immunol 1:75-82 (2001) doi:10.1038/35095584
- Eliopoulos AG and Young LS. LMP1 structure and signal transduction. Semin Cancer Biol 11:435-44 (2001) doi:10.1006/scbi.2001.0410
- Dell G and Gaston K. Human papillomaviruses and their role in cervical cancer. Cell Mol Life Sci 58:1923-42 (2001) doi:10.1007/PL00000827
- zur Hausen H. Papillomaviruses causing cancer: evasion from host-cell control in early events in carcinogenesis. J Natl Cancer Inst 92:690-8 (2000) doi:10.1093/jnci/92.9.690
- Yugawa T and Kiyono T. Molecular mechanisms of cervical carcinogenesis by high-risk human papillomaviruses: novel functions of E6 and E7 oncoproteins. Rev Med Virol 19:97-113 (2009) doi:10.1002/rmv.605
- Narisawa-Saito M and Kiyono T. Basic mechanisms of high-risk human papillomavirus-induced carcinogenesis: roles of E6 and E7 proteins. Cancer Sci 98:1505-11 (2007) doi:10.1111/j.1349-7006.2007.00546.x
- Motoyama S et al. The role of human papilloma virus in the molecular biology of cervical carcinogenesis. Kobe J Med Sci 50:9-19 (2004)
- Moody CA and Laimins LA. Human papillomavirus oncoproteins: pathways to transformation. Nat Rev Cancer 10:550-60 (2010) doi:10.1038/nrc2886
- McCance DJ. Human papillomaviruses and cell signaling. Sci STKE 2005:pe29 (2005) doi:10.1126/stke.2882005pe29
- Wade R et al. Transformation by bovine papillomavirus type 1 E6 requires paxillin. J Virol 82:5962-6 (2008) doi:10.1128/JVI.02747-07
- Berezutskaya E and Bagchi S. The human papillomavirus E7 oncoprotein functionally interacts with the S4 subunit of the 26 S proteasome. J Biol Chem 272:30135-40 (1997) PMID:9374493
- Zhang B et al. The E7 proteins of low- and high-risk human papillomaviruses share the ability to target the pRB family member p130 for degradation. Proc Natl Acad Sci U S A 103:437-42 (2006) doi:10.1073/pnas.0510012103
- He W et al. Direct activation of cyclin-dependent kinase 2 by human papillomavirus E7. J Virol 77:10566-74 (2003) doi:10.1128/JVI.77.19.10566-10574.2003
- Massimi P et al. Human papillomavirus type 16 E7 binds to the conserved carboxy-terminal region of the TATA box binding protein and this contributes to E7 transforming activity. J Gen Virol 78 ( Pt 10):2607-13 (1997) PMID:9349482
- Antinore MJ et al. The human papillomavirus type 16 E7 gene product interacts with and trans-activates the AP1 family of transcription factors. EMBO J 15:1950-60 (1996) PMID:8617242
- Zwerschke W et al. Modulation of type M2 pyruvate kinase activity by the human papillomavirus type 16 E7 oncoprotein. Proc Natl Acad Sci U S A 96:1291-6 (1999) PMID:9990017
- Matsuoka M and Jeang KT. Human T-cell leukaemia virus type 1 (HTLV-1) infectivity and cellular transformation. Nat Rev Cancer 7:270-80 (2007) doi:10.1038/nrc2111
- Azran I et al. Role of Tax protein in human T-cell leukemia virus type-I leukemogenicity. Retrovirology 1:20 (2004) doi:10.1186/1742-4690-1-20
- Matsuoka M. Human T-cell leukemia virus type I and adult T-cell leukemia. Oncogene 22:5131-40 (2003) doi:10.1038/sj.onc.1206551
- Yoshida M. Multiple viral strategies of HTLV-1 for dysregulation of cell growth control. Annu Rev Immunol 19:475-96 (2001) doi:10.1146/annurev.immunol.19.1.475
- Boxus M et al. The HTLV-1 Tax interactome. Retrovirology 5:76 (2008) doi:10.1186/1742-4690-5-76
- Caron C et al. Functional and biochemical interaction of the HTLV-I Tax1 transactivator with TBP. EMBO J 12:4269-78 (1993) PMID:8223437
- Clemens KE et al. Interaction of the human T-cell lymphotropic virus type 1 tax transactivator with transcription factor IIA. Mol Cell Biol 16:4656-64 (1996) PMID:8756622
- Harhaj EW and Harhaj NS. Mechanisms of persistent NF-kappaB activation by HTLV-I tax. IUBMB Life 57:83-91 (2005) doi:10.1080/15216540500078715
- Qu Z and Xiao G. Human T-cell lymphotropic virus: a model of NF-kappaB-associated tumorigenesis. Viruses 3:714-49 (2011) doi:10.3390/v3060714
- Kashanchi F and Brady JN. Transcriptional and post-transcriptional gene regulation of HTLV-1. Oncogene 24:5938-51 (2005) doi:10.1038/sj.onc.1208973
- Wu K et al. Protein profile of tax-associated complexes. J Biol Chem 279:495-508 (2004) doi:10.1074/jbc.M310069200
- Grassmann R et al. Molecular mechanisms of cellular transformation by HTLV-1 Tax. Oncogene 24:5976-85 (2005) doi:10.1038/sj.onc.1208978
- Tabakin-Fix Y et al. Functional inactivation of p53 by human T-cell leukemia virus type 1 Tax protein: mechanisms and clinical implications. Carcinogenesis 27:673-81 (2006) doi:10.1093/carcin/bgi274
- Rezaee SA et al. Kaposi's sarcoma-associated herpesvirus immune modulation: an overview. J Gen Virol 87:1781-804 (2006) doi:10.1099/vir.0.81919-0
- Coscoy L. Immune evasion by Kaposi's sarcoma-associated herpesvirus. Nat Rev Immunol 7:391-401 (2007) doi:10.1038/nri2076
- Cai Q et al. Molecular biology of Kaposi's sarcoma-associated herpesvirus and related oncogenesis. Adv Virus Res 78:87-142 (2010) doi:10.1016/B978-0-12-385032-4.00003-3
- Jarviluoma A and Ojala PM. Cell signaling pathways engaged by KSHV. Biochim Biophys Acta 1766:140-58 (2006) doi:10.1016/j.bbcan.2006.05.001
- Liang C et al. Immune evasion in Kaposi's sarcoma-associated herpes virus associated oncogenesis. Semin Cancer Biol 18:423-36 (2008) doi:10.1016/j.semcancer.2008.09.003
- Lee HR et al. Viral interferon regulatory factors. J Interferon Cytokine Res 29:621-7 (2009) doi:10.1089/jir.2009.0067
- Jacobs SR and Damania B. The Viral Interferon Regulatory Factors of KSHV: Immunosuppressors or Oncogenes? Front Immunol 2:19 (2011) doi:10.3389/fimmu.2011.00019
- Wen KW and Damania B. Kaposi sarcoma-associated herpesvirus (KSHV): molecular biology and oncogenesis. Cancer Lett 289:140-50 (2010) doi:10.1016/j.canlet.2009.07.004
- Wang HW and Boshoff C. Linking Kaposi virus to cancer-associated cytokines. Trends Mol Med 11:309-12 (2005) doi:10.1016/j.molmed.2005.06.002
- McCormick C and Ganem D. The kaposin B protein of KSHV activates the p38/MK2 pathway and stabilizes cytokine mRNAs. Science 307:739-41 (2005) doi:10.1126/science.1105779
- Verma SC and Robertson ES. Molecular biology and pathogenesis of Kaposi sarcoma-associated herpesvirus. FEMS Microbiol Lett 222:155-63 (2003) doi:10.1016/S0378-1097(03)00261-1
- Schulz TF and Moore PS. Kaposi's sarcoma-associated herpesvirus: a new human tumor virus, but how? Trends Microbiol 7:196-200 (1999) doi:10.1016/S0966-842X(99)01495-X
- Schulz TF. Kaposi's sarcoma-associated herpesvirus (human herpesvirus 8): epidemiology and pathogenesis. J Antimicrob Chemother 45 Suppl T3:15-27 (2000) doi:10.1093/jac/45.suppl_4.15
- Moore PS and Chang Y. Antiviral activity of tumor-suppressor pathways: clues from molecular piracy by KSHV. Trends Genet 14:144-50 (1998) PMID:9594662
- Pietrek M et al. Role of the Kaposi's sarcoma-associated herpesvirus K15 SH3 binding site in inflammatory signaling and B-cell activation. J Virol 84:8231-40 (2010) doi:10.1128/JVI.01696-09
- Bagneris C et al. Crystal structure of a KSHV-SOX-DNA complex: insights into the molecular mechanisms underlying DNase activity and host shutoff. Nucleic Acids Res 39:5744-56 (2011) doi:10.1093/nar/gkr111
- Glaunsinger B et al. The exonuclease and host shutoff functions of the SOX protein of Kaposi's sarcoma-associated herpesvirus are genetically separable. J Virol 79:7396-401 (2005) doi:10.1128/JVI.79.12.7396-7401.2005
- PubMed ids linked to this entry: 10074132, 10354594, 10400746, 10405893, 10644344, 10793105, 10824878, 10855768, 10873631, 11091847, 11099494, 11160754, 11244044, 11278402, 11604508, 11669605, 11766888, 11886269, 11905817, 12101418, 12186904, 12379483, 12686421, 12770701, 12910250, 12925958, 12970441, 14506283, 14530271, 14559998, 14747563, 15105524, 15173177, 15310405, 15342967, 15452270, 15510157, 15542638, 15614436, 15692053, 15767449, 15795286, 15919895, 15956361, 15967719, 16036567, 16039586, 16155601, 16155604, 16308315, 16352731, 16381817, 16459163, 16581947, 16760382, 16828973, 16939421, 17049016, 17267064, 17384582, 17457345, 17645777, 17894800, 17979705, 18201576, 18251977, 18385245, 18391203, 18702816, 18948197, 19078975, 19156753, 19400863, 19651473, 19715458, 19854353, 19956178, 20494113, 20534855, 20592731, 21040832, 21084867, 21102637, 21152115, 21177815, 21250384, 21347341, 21372216, 21421561, 21647825, 21743832, 21966251, 21994562, 22110506, 22566809, 8223437, 8617242, 9651361, 9837909, 9882379, 9990017, 8756622, 9060639, 9343405, 9349482, 9374493, 9594662
